An enzyme

Reaction:
(1) uracil + H2O + acceptor = barbiturate + reduced acceptor
(2) thymine + H2O + acceptor = 5-methylbarbiturate + reduced acceptor

Reactions in KEGG:
Uracil + Acceptor + H2O <=> Barbiturate + Reduced acceptor (R00976)
Thymine + Acceptor + H2O <=> 5-Methylbarbiturate + Reduced acceptor (R01413)

Substrates:
uracil; H2O; acceptor; thymine

Products:
barbiturate; reduced acceptor; 5-methylbarbiturate

Pathways:
Pyrimidine metabolism (map00240)
Metabolic pathways (map01100)

The enzyme described above: uracil/thymine dehydrogenase
EC 1.17.99.4
Class: Oxidoreductases > Acting on CH or CH2 groups > With unknown physiological acceptors
Systematic name: uracil:acceptor oxidoreductase
Also called: uracil oxidase; uracil-thymine oxidase; uracil dehydrogenase

Comment:
Forms part of the oxidative pyrimidine-degrading pathway in some microorganisms, along with EC 3.5.2.1 (barbiturase) and EC 3.5.1.95 (N-malonylurea hydrolase). Mammals, plants and other microorganisms utilize the reductive pathway, comprising EC 1.3.1.1 [dihydrouracil dehydrogenase (NAD+)] or EC 1.3.1.2 [dihydropyrimidine dehydrogenase (NADP+)], EC 3.5.2.2 (dihydropyrimidinase) and EC 3.5.1.6 (beta-ureidopropionase), with the ultimate degradation products being an L-amino acid, NH3 and CO2 [5].

History:
EC 1.17.99.4 created 1961 as EC 1.2.99.1, transferred 1984 to EC 1.1.99.19, transferred 2006 to EC 1.17.99.4

References:
HAYAISHI O and KORNBERG A. Metabolism of cytosine, thymine, uracil, and barbituric acid by bacterial enzymes. J Biol Chem 197:717-32 (1952) PMID:12981104
WANG TP and LAMPEN JO. Metabolism of pyrimidines by a soil bacterium. J Biol Chem 194:775-83 (1952) PMID:14927671
WANG TP and LAMPEN JO. Uracil oxidase and the isolation of barbituric acid from uracil oxidation. J Biol Chem 194:785-91 (1952) PMID:14927672
LARA FJ. On the decomposition of pyrimidines by bacteria. II. Studies with cell-free enzyme preparations. J Bacteriol 64:279-85 (1952) PMID:14955523
Soong CL et al. Novel amidohydrolytic reactions in oxidative pyrimidine metabolism: analysis of the barbiturase reaction and discovery of a novel enzyme, ureidomalonase. Biochem Biophys Res Commun 286:222-6 (2001) PMID:11485332
